rhbg (ZFIN:ZDB-GENE-030131-9542)
Organism: Danio rerio
Type: Gene Ontology causal activity model

Annotated activities:
- rhbg acts causally upstream of or within ammonium homeostasis [mutant phenotype: PMID 23594610]
- rhbg acts causally upstream of or within ammonium transmembrane transport [mutant phenotype: PMID 19279128]